Reaction: lipopolysaccharide (Salmonella LT2) [side 1] + H(+) [side 2] + ADP [side 2] + phosphate [side 2] = lipopolysaccharide (Salmonella LT2) [side 2] + ATP [side 2] + H2O [side 2]
Mass and charge balanced. Transport between compartments.
Compounds:
- lipopolysaccharide (Salmonella LT2) (MNXM1563098; metacycM:Salmonella-LT2-LPS), C235H402N3O139P4*, charge -10, SMILES [*]O[C@@H]1[C@@H](O[C@@H]2[C@@H](O)[C@@H](O)[C@H](O[C@H]3[C@@H](O)[C@@H](CO)O[C@H](O[C@@H]4[C@@H](O[C@@H]5[C@@H](O)[C@@H](O)[C@H](O[C@H]6[C@@H](O)[C@@H](CO)O[C@H](O[C@@H]7[C@@H](O[C@@H]8[C@@H](O)[C@@H](O)[C@H](O[C@H]9[C@@H](O)[C@@H](CO)O[C@@H](O[C@@H]%10[C@H](O)[C@@H](O[C@@H]%11O[C@H](CO)[C@@H](O)[C@H](O)[C@H]%11NC(C)=O)[C@@H](O[C@H]%11[C@@H](O[C@@H]%12[C@@H](O)[C@@H](O[C@@H]%13[C@H](O)[C@@H](O[C@@H]%14[C@H](O)[C@@H](O[C@H]%15[C@@H]([C@H](O)CO)O[C@@](OC[C@H]%16O[C@@H](OC[C@H]%17O[C@H](OP(=O)([O-])[O-])[C@H](NC(=O)C[C@H](O)CCCCCCCCCCC)[C@@H](OC(=O)C[C@H](O)CCCCCCCCCCC)[C@@H]%17O)[C@H](NC(=O)C[C@@H](CCCCCCCCCCC)OC(=O)CCCCCCCCCCC)[C@@H](OC(=O)C[C@@H](CCCCCCCCCCC)OC(=O)CCCCCCCCCCCCC)[C@@H]%16OP(=O)([O-])[O-])(C(=O)[O-])C[C@H]%15O[C@]%15(C(=O)[O-])C[C@@H](O)[C@@H](O)[C@@H]([C@H](O)CO)O%15)O[C@H]([C@@H](O)CO)[C@H]%14OP(=O)([O-])[O-])O[C@H]([C@H](O)CO[C@H]%14O[C@H]([C@@H](O)CO)[C@@H](O)[C@H](O)[C@@H]%14O)[C@H]%13OP(=O)([O-])[O-])O[C@H](CO[C@H]%13O[C@H](CO)[C@H](O)[C@H](O)[C@H]%13O)[C@H]%12O)O[C@H](CO)[C@H](O)[C@@H]%11O)O[C@@H]%10CO)[C@@H]9O)O[C@H]8C)O[C@H](CO)[C@@H](O)[C@@H]7O[C@H]7O[C@H](C)[C@H](O)C[C@H]7O)[C@@H]6O)O[C@H]5C)O[C@H](CO)[C@@H](O)[C@@H]4O[C@H]4O[C@H](C)[C@H](O)C[C@H]4O)[C@@H]3O)O[C@H]2C)O[C@H](CO)[C@@H](O)[C@@H]1O[C@H]1O[C@H](C)[C@H](O)C[C@H]1O
- H(+) (MNXM1; mnx:PROTON), H, charge 1, SMILES [H+]
- ADP (MNXM40333; chebi:456216), C10H12N5O10P2, charge -3, SMILES NC1=NC=NC2=C1N=CN2[C@@H]1O[C@H](COP(=O)([O-])OP(=O)([O-])[O-])[C@@H](O)[C@H]1O
- phosphate (MNXM9; chebi:43474), HO4P, charge -2, SMILES [H]OP(=O)([O-])[O-]
- ATP (MNXM3; chebi:30616), C10H12N5O13P3, charge -4, SMILES NC1=NC=NC2=C1N=CN2[C@@H]1O[C@H](COP(=O)([O-])OP(=O)([O-])OP(=O)([O-])[O-])[C@@H](O)[C@H]1O
- H2O (WATER; mnx:WATER), H2O, charge 0, SMILES [H]O[H]

The same reaction in each source database:
- MetaCyc: lipopolysaccharide (Salmonella LT2) [inside] + ATP [inside] + H2O [inside] => lipopolysaccharide (Salmonella LT2) [outside] + ADP [inside] + phosphate [inside] + H+ [inside]

Names: ABC-type lipopolysaccharide transporter
EC numbers: 7.5.2.5 (ABC-type lipopolysaccharide transporter)
Source identifiers: MetaCyc RXN1R65-51
MetaNetX MNXR200607
